# TREM2
Organism: Homo sapiens
Identifier: Q9NZC2
Protein name: Triggering receptor expressed on myeloid cells 2

Regulation collected from pathway and interaction resources:
APOE (Apolipoprotein E) acts on TREM2 [CellTalkDB, Cellinker, HINT, IntAct; PMID 27477018, 28432014, 30341064]
ADAM10 (Disintegrin and metalloproteinase domain-containing protein 10) acts on TREM2 [CellTalkDB; PMID 28923481]
APOB (Apolipoprotein B-100) acts on TREM2 [Cellinker; PMID 28432014]
CLU (Clusterin) acts on TREM2 [Cellinker; PMID 28432014]
FLT1 (Vascular endothelial growth factor receptor 1) acts on TREM2 [Cellinker; PMID 32589946]
GFRA1 (GDNF family receptor alpha-1) acts on TREM2 [Cellinker; PMID 32589946]
LPA (Apolipoprotein(a)) acts on TREM2 [Cellinker; PMID 28432014]
PLXNA1 (Plexin-A1) acts on TREM2 [Cellinker; PMID 28432014]
SEMA6D (Semaphorin-6D) acts on TREM2 [CellTalkDB, EMBRACE, Fantom5, Ramilowski2015, STRING, connectomeDB2020, iTALK; PMID 16715077]
Signalling regulators without a cited paper, each activates TREM2: HSPD1 [Wang]
Binding partners, no direction known: TYROBP [HINT, HPRD, InnateDB, IntAct, NetPath; PMID 11602640, 28490631, 12080485, 15085135]

Intercellular roles and location: adhesion, cell adhesion, cell surface, cell surface ligand, extracellular, intracellular, plasma membrane, plasma membrane transmembrane, receptor, secreted, transmembrane
NetPath pathways: Receptor activator of nuclear factor kappa-B ligand (RANKL)